# Testis-specific serine/threonine-protein kinase 1 (gene TSSK1B, UniProt Q9BXA7, HMDBP01524, locus 5q22.2); also called Serine/threonine-protein kinase 22A, TSK-1, TSSK-1, Testis-specific kinase 1

Organism: Homo sapiens
EC: 2.7.11.1
General function: Involved in protein kinase activity
Specific function: May be involved in a signaling pathway during male germ cell development or mature sperm function
Domains: Pkinase (PF00069)

## Associated metabolites
Magnesium

## Gene Ontology
Function: cation binding; protein kinase activity; protein serine/threonine kinase activity; binding; transferase activity, transferring phosphorus-containing groups; transferase activity; catalytic activity; kinase activity; nucleoside binding; purine nucleoside binding; adenyl nucleotide binding; adenyl ribonucleotide binding; metal ion binding; atp binding; magnesium ion binding; ion binding
Process: cellular developmental process; cell differentiation; metabolic process; protein amino acid phosphorylation; phosphorylation; cellular process; phosphate metabolic process; phosphorus metabolic process; cellular metabolic process

## References
PMID 15489334, PMID 17344846, PMID 15733851